Pathway figure: Simplified schematic of common mutations in the Hedgehog signaling pathway leading to basal cell carcinoma from pathway activation (a), and therapeutic targets of this pathway (b)
Paper: Advanced Basal Cell Carcinoma: Epidemiology and Therapeutic Innovations. Shalini V. Mohan, et al. Curr Dermatol Rep. 2014;3(1):40-45. PMC3931971, F1
Possible Homo sapiens genes, matched automatically to the figure's text: PTCH1, SMO, SHH
